KEGG_FATTY_ACID_METABOLISM
Arabidopsis thaliana, PlantGSEA

Fatty acid metabolism

NA

Authors: Liming Lai and Xijin Ge
Collection: KEGG

Genes (33):
- AAE15 (acyl-activating enzyme 15)
- ACAT2 (acetoacetyl-CoA thiolase 2)
- ACX1 (acyl-CoA oxidase 1)
- ACX2 (acyl-CoA oxidase 2)
- ACX3 (acyl-CoA oxidase 3)
- ACX4 (acyl-CoA oxidase 4)
- ACX5 (acyl-CoA oxidase 5)
- ACX6 (acyl-CoA oxidase 6)
- ADH1 (alcohol dehydrogenase 1)
- ALDH2B4 (aldehyde dehydrogenase 2B4)
- ALDH2B7 (aldehyde dehydrogenase 2B7)
- ALDH3I1 (aldehyde dehydrogenase 3I1)
- ALDH7B4 (aldehyde dehydrogenase 7B4)
- AT1G22430 (GroES-like zinc-binding dehydrogenase family protein)
- AT1G22440 (Zinc-binding alcohol dehydrogenase family protein)
- AT1G32780 (GroES-like zinc-binding dehydrogenase family protein)
- AT1G64710 (GroES-like zinc-binding alcohol dehydrogenase family protein)
- AT4G11030 (AMP-dependent synthetase and ligase family protein)
- AT4G16800 (ATP-dependent caseinolytic (Clp) protease/crotonase family protein)
- AT4G22110 (GroES-like zinc-binding dehydrogenase family protein)
- AT5G42250 (Zinc-binding alcohol dehydrogenase family protein)
- ECHIA (enoyl-CoA hydratase/isomerase A)
- HOT5 (GroES-like zinc-binding dehydrogenase family protein)
- IBR3 (acyl-CoA dehydrogenase-like protein)
- KAT5 (peroxisomal 3-keto-acyl-CoA thiolase 2)
- LACS2 (long-chain acyl-CoA synthetase 2)
- LACS3 (AMP-dependent synthetase and ligase family protein)
- LACS4 (AMP-dependent synthetase and ligase family protein)
- LACS6 (long-chain acyl-CoA synthetase 6)
- LACS7 (long-chain acyl-CoA synthetase 7)
- LACS9 (long chain acyl-CoA synthetase 9)
- PKT3 (peroxisomal 3-ketoacyl-CoA thiolase 3)
- PKT4 (peroxisomal 3-ketoacyl-CoA thiolase 4)
